MNXR132034: exo-alpha-sialidase

Reaction: N-acetylneuraminate + beta-D-Galactosyl-1,4-N-acetyl-beta-D-glucosaminyl-1,2-alpha-D-mannosyl-1,3-beta-D-mannosyl-1,4-N-acetylglucosamin = alpha-N-Acetylneuraminyl-2,6-beta-D-galactosyl-1,4-N-acetyl-beta-D-glucosaminyl-1,2-alpha-D-mannosyl-1,3-beta-D-mannosyl-1,4-N-acetylglucosamin + H2O
Not balanced or not checked.
EC numbers: 3.2.1.18 (exo-alpha-sialidase)

The same reaction in each source database:
- SABIO-RK 13423: H2O + alpha-N-Acetylneuraminyl-2,6-beta-D-galactosyl-1,4-N-acetyl-beta-D-glucosaminyl-1,2-alpha-D-mannosyl-1,3-beta-D-mannosyl-1,4-N-acetylglucosamin = N-Acetylneuraminate + beta-D-Galactosyl-1,4-N-acetyl-beta-D-glucosaminyl-1,2-alpha-D-mannosyl-1,3-beta-D-mannosyl-1,4-N-acetylglucosamin
